Pathway figure: Human insulin modulates Alpha-synuclein aggregation via DAF-2/DAF-16 signalling pathway by antagonising DAF-2 receptor in C. elegans model of Parkinson’s disease
Paper: Human insulin modulates α-synuclein aggregation via DAF-2/DAF-16 signalling pathway by antagonising DAF-2 receptor in C. elegans model of Parkinson’s disease. Rizwanul Haque, et al. Oncotarget. 2020 Feb 11;11(6):634-649. PMC7021237, F8
Text mining of the figure suggests these Caenorhabditis elegans genes: ins-17, ins-18, ins-6, daf-2, daf-16

Caption: (A) DAF-2 deactivation by antagonists inhibits phosphorylation of DAF-16 hence promoting its nuclear entry and transcription of the stress responsive genes resulting in decreased α-syn aggregation. (B) DAF-2 receptor activates a cascade of protein kinases which ultimately terminates at the phosphorylation of downstream transcription-factor DAF-16 by AKT protein kinase. DAF-2 activation by agonist phosphorylate DAF-16 to prevent its nuclear entry and transcription of the stress responsive genes are switched off resulting in increased α-syn aggregation.
